slc10a7, solute carrier family 10, member 7 (Danio rerio)
=========================================================

Lipid-related gene in the LIPID MAPS Proteome Database (LMP011834). Gene ID 445025. UniProt Q6DHK8.

Synonyms: zgc:92251
Alternate names: sodium/bile acid cotransporter 7; Na(+)/bile acid cotransporter 7
Similarity: Belongs to the unknown BART superfamily-1 (UBS1) (TC 2.A.93) family. {ECO:0000305}.
Subcellular Location: Membrane {ECO:0000305}; Multi-pass membrane protein {ECO:0000305}.
GO function: symporter activity (IEA)
GO process: sodium ion transport (IEA)
GO component: integral component of membrane (IEA)
Domains: Putative sodium bile acid cotransporter